One subsystem of Casini2022 - genome scale metabolic model (iMTD22IC) of Methanothermobacter thermautotrophicus Delta H (BioModels MODEL2211290001), a genome-scale metabolic model of Methanothermobacter thermautotrophicus str. Delta H: 1 reaction.

1. spontaneous iminoaspartate to oxaloacetate
   Iminoaspartate, 2-iminobutanedioate, 2-iminosuccinate + H2O ⇌ Oxaloacetate + Ammonia  (cytosol)

Subsystem: Small-Molecule Reaction, NAD/NADP biosynthesis